Fluorescent assay formats used to characterize kinase inhibitors within the RAF-MEK-ERK pathway
Fluorescent Cascade and Direct Assays for Characterization of RAF Signaling Pathway Inhibitors. Kevin R Kupcho, et al. Curr Chem Genomics. 2008;1:43-53. PMC2774691, Fig. (1)

Schematic of fluorescent assay formats used to characterize kinase inhibitors within the RAF-MEK-ERK pathway. (A) The FRET direct kinase assay uses a peptide substrate terminally labeled with a coumarin-fluorescein FRET pair and measures the amount of phosphorylated product due to a decrease in sensitivity of the phosphorylated peptide to proteolysis. Proteolysis of the non-phosphorylated product decreases the FRET, while FRET is maintained in the phosphorylated peptide. (B) The FRET triple cascade kinase assay detects phosphorylation of a labeled peptide substrate, as described for a direct assay. However, the kinase reaction components vary. In the case of the triple cascade assay shown, the kinase reaction components are active MAP3K kinase (RAF), unactivated MAP2K (MEK1), unactivated MAPK (ERK2), and the FRET peptide substrate. (C) The TR-FRET format detects association between a fluorescein-labeled, phosphorylated MEK1 protein and a terbium-labeled phospho- [Ser 217/221] MEK1 antibody. RAF activity is detected by an increase in the fluorescence intensity of the fluorescein acceptor MEK1 relative to the intensity of the terbium phospho-antibody donor.
